Category: Epileptic Seizures
Organism: Homo sapiens
Source: DisGeNet, disease

Members (99):
1. ABAT, ABCC2, ACAT1, ACHE, ADORA2A, ADRA1B, AGT, ALAD, ALPL, APEX1, APOE, ATP7A, BCHE, BDNF, CAT, CCK, CDKL5, CHAT, CHRM1, CHRNA3, CHRNA4, CHRNA5, CHRNA7, CHRNB4, CLU, CNNM2, CNR1, CRH, CYP11A1, DRD1, DRD2, DRD3, FAAH, FGF2, FOS, FOXG1, GABRA5, GAD2, GAMT, GHRL, GNB3, GRIK1, HCN1, HTR1A, HTR1B, IDH2, IFNB1, IL1B, IL6, IMPA1
2. INS, KCNA2, KCNJ11, KCNQ2, LEP, LETM1, MECP2, MIB1, MPDZ, MT3, NGF, NGFR, NOS1, NOS2, NPY, NRP2, OPRK1, OPRM1, OXT, PAM, PDYN, PIGM, PLPPR1, PNKP, POLG, POMC, PRKCD, PTGS2, PVALB, RBFOX1, REST, SIGMAR1, SLC12A5, SLC17A7, SLC1A1, SLC2A1, SLC30A1, SLC6A1, SLC6A2, SLC8A1, SLC8A3, SOD2, SST, SSTR2, SYN2, TCF4, TRH, TSC1, TSC2